A mathematical model (Rattus)

56. ppMEK_ERK: ppMEK_ERK [c1] => pMEK_ERK [c1]
   modifier: PP2A [c1] (raises the rate)
   rate = c1 * J61_Vmax * ppMEK_ERK * PP2A / (J61_Km1 + ppMEK_ERK)
   with J61_Vmax = 3, J61_Km1 = 15.657
   EC 3.1.3.16, GO:0006470, GO:0051389
57. pMEK_ERK_dephosphorylation: pMEK_ERK [c1] => MEK_ERK [c1]
   modifier: PP2A [c1] (raises the rate)
   rate = c1 * J62_Vmax * pMEK_ERK * PP2A / (J62_Km1 + pMEK_ERK)
   with J62_Vmax = 3, J62_Km1 = 15.657
   EC 3.1.3.16, GO:0006470, GO:0051389
58. ppERK_dimerization: 2 ppERK [c1] <=> dppERK [c1]
   rate = c1 * (J63_k1 * ppERK * ppERK - J63_k2 * dppERK)
   with J63_k1 = 10, J63_k2 = 0.075
   GO:0005154
59. Ras_GTP_dephosphorylation: Ras_GTP [c1] => Ras_GDP [c1]
   rate = c1 * J66_k * Ras_GTP
   with J66_k = 0.0001667
   EC 3.1.3.16, GO:0006470, GO:0046580
60. Rap1_GTP_dephosphorylation: Rap1_GTP [c1] => Rap1_GDP [c1]
   rate = c1 * J67_k * Rap1_GTP
   with J67_k = 0.0001166
   EC 3.1.3.16, GO:0006470
61. Rap1_GTP_phosphorylation: Rap1_GDP [c1] => Rap1_GTP [c1]
   modifiers: Crk_C3G_pFRS2_dpEGFR_c_Cbl [c1] (raises the rate), Crk_C3G_pFRS2_dpEGFR [c1] (raises the rate), Crk_C3G_pFRS2_pTrkA_endo [c1] (raises the rate)
   rate = c1 * J68_Vmax * Rap1_GDP * (Crk_C3G_pFRS2_dpEGFR + Crk_C3G_pFRS2_dpEGFR_c_Cbl + Crk_C3G_pFRS2_pTrkA_endo) / (J68_Km1 + Rap1_GDP)
   with J68_Vmax = 0.024, J68_Km1 = 0.01
   GO:0005085, GO:0006468
62. Ras_GDP_phosphorylation: Ras_GDP [c1] => Ras_GTP [c1]
   modifiers: Grb2_SOS_pShc_dpEGFR_c_Cbl [c1] (raises the rate), Grb2_SOS_pShc_dpEGFR [c1] (raises the rate), Grb2_SOS_pShc_pTrkA [c1] (raises the rate)
   rate = c1 * J69_Vmax * Ras_GDP * (Grb2_SOS_pShc_dpEGFR + Grb2_SOS_pShc_dpEGFR_c_Cbl + Grb2_SOS_pShc_pTrkA) / (J69_Km1 + Ras_GDP)
   with J69_Vmax = 2, J69_Km1 = 0.02
   GO:0006468, GO:0005085
63. binding_NGF_to_NGFR: NGF [compartment] + NGFR [compartment] <=> L_NGFR [compartment]
   rate = compartment * (J70_k1 * NGF * NGFR - J70_k2 * L_NGFR)
   with J70_k1 = 6.2, J70_k2 = 6.4e-05
   GO:0048406, GO:0051396
64. TrkA_phosphorylation: L_NGFR [compartment] => pTrkA [compartment]
   rate = compartment * J71_k * L_NGFR
   with J71_k = 1
   GO:0004716, GO:0006468
65. pTrkA_intermalization: pTrkA [compartment] => pTrkA_endo [c1]
   rate = c1 * J72_k * pTrkA
   with J72_k = 0.00063
   GO:0031623
66. pTrkA_endo_degradation: pTrkA_endo [c1] => degradation [c1]
   rate = c1 * J73_k * pTrkA_endo
   with J73_k = 0.00042
   GO:0043241
67. pTrkA_degradation: pTrkA [compartment] => degradation [c1]
   rate = c1 * J74_k * pTrkA
   with J74_k = 0.0022
   GO:0043241
68. binding_Shc_to_pTrkA: Shc [c1] + pTrkA [compartment] <=> Shc_pTrkA [c1]
   rate = c1 * (J75_k1 * Shc * pTrkA - J75_k2 * Shc_pTrkA)
   with J75_k1 = 10, J75_k2 = 0.2
   GO:0042169, GO:0051425
69. binding_pShc_to_pTrkA: pShc [c1] + pTrkA [compartment] <=> pShc_pTrkA [c1]
   rate = c1 * (J76_k1 * pShc * pTrkA - J76_k2 * pShc_pTrkA)
   with J76_k1 = 10, J76_k2 = 0.2
   GO:0051425, GO:0042169
70. binding_FRS2_to_pTrkA: FRS2 [c1] + pTrkA [compartment] <=> FRS2_pTrkA [c1]
   rate = c1 * (J77_k1 * FRS2 * pTrkA - J77_k2 * FRS2_pTrkA)
   with J77_k1 = 5, J77_k2 = 0.1
   GO:0051425
71. binding_pFRS2_to_pTrkA: pFRS2 [c1] + pTrkA [compartment] <=> pFRS2_pTrkA [c1]
   rate = c1 * (J78_k1 * pFRS2 * pTrkA - J78_k2 * pFRS2_pTrkA)
   with J78_k1 = 5, J78_k2 = 0.1
   GO:0051425
72. binding_Shc_to_pTrkA_endo: pTrkA_endo [c1] + Shc [c1] <=> Shc_pTrkA_endo [c1]
   rate = c1 * (J79_k1 * pTrkA_endo * Shc - J79_k2 * Shc_pTrkA_endo)
   with J79_k1 = 10, J79_k2 = 0.2
   GO:0051425, GO:0042169
73. binding_pShc_to_pTrkA_endo: pTrkA_endo [c1] + pShc [c1] <=> pShc_pTrkA_endo [c1]
   rate = c1 * (J80_k1 * pTrkA_endo * pShc - J80_k2 * pShc_pTrkA_endo)
   with J80_k1 = 10, J80_k2 = 0.2
   GO:0042169, GO:0051425
74. Shc_pTrkA_endo_phosphorylation: Shc_pTrkA_endo [c1] => pShc_pTrkA_endo [c1]
   rate = c1 * J81_k * Shc_pTrkA_endo
   with J81_k = 0.1
   GO:0006468
75. Shc_pTrkA_phosphorylation: Shc_pTrkA [c1] => pShc_pTrkA [c1]
   rate = c1 * J82_k * Shc_pTrkA
   with J82_k = 0.1
   GO:0006468
76. pFRS2_pTrkA_phosphorylation: FRS2_pTrkA [c1] => pFRS2_pTrkA [c1]
   rate = c1 * J83_k * FRS2_pTrkA
   with J83_k = 2
   GO:0006468
77. binding_FRS2_to_pTrkA_endo: pTrkA_endo [c1] + FRS2 [c1] <=> FRS2_pTrkA_endo [c1]
   rate = c1 * (J84_k1 * pTrkA_endo * FRS2 - J84_k2 * FRS2_pTrkA_endo)
   with J84_k1 = 5, J84_k2 = 0.1
   GO:0051425
78. binding_pFRS2_to_pTrkA_endo: pTrkA_endo [c1] + pFRS2 [c1] <=> pFRS2_pTrkA_endo [c1]
   rate = c1 * (J85_k1 * pTrkA_endo * pFRS2 - J85_k2 * pFRS2_pTrkA_endo)
   with J85_k1 = 5, J85_k2 = 0.1
   GO:0051425
79. FRS2_pTrkA_endo_phosphorylation: FRS2_pTrkA_endo [c1] => pFRS2_pTrkA_endo [c1]
   rate = c1 * J86_k * FRS2_pTrkA_endo
   with J86_k = 2
   GO:0006468
80. FRS2_pTrkA_degradation: FRS2_pTrkA [c1] => degradation [c1] + FRS2 [c1]
   rate = c1 * J87_k * FRS2_pTrkA
   with J87_k = 0.0022
   GO:0043241
81. pFRS2_pTrkA_degradation: pFRS2_pTrkA [c1] => degradation [c1] + pFRS2 [c1]
   rate = c1 * J88_k * pFRS2_pTrkA
   with J88_k = 0.0022
   GO:0043241
82. Shc_pTrkA_degradation: Shc_pTrkA [c1] => degradation [c1] + Shc [c1]
   rate = c1 * J89_k * Shc_pTrkA
   with J89_k = 0.0022
   GO:0043241
83. pShc_pTrkA_degradation: pShc_pTrkA [c1] => degradation [c1] + pShc [c1]
   rate = c1 * J90_k * pShc_pTrkA
   with J90_k = 0.0022
   GO:0043241
84. FRS2_pTrkA_endo_degradation: FRS2_pTrkA_endo [c1] => degradation [c1] + FRS2 [c1]
   rate = c1 * J92_k * FRS2_pTrkA_endo
   with J92_k = 0.00042
   GO:0043241
85. Shc_pTrkA_endo_degradation: Shc_pTrkA_endo [c1] => degradation [c1] + Shc [c1]
   rate = c1 * J93_k * Shc_pTrkA_endo
   with J93_k = 0.00042
   GO:0043241
86. pShc_pTrkA_endo_degradation: pShc_pTrkA_endo [c1] => degradation [c1] + pShc [c1]
   rate = c1 * J94_k * pShc_pTrkA_endo
   with J94_k = 0.00042
   GO:0043241
87. binding_Grb2_SOS_to_pShc_pTrkA_endo: SOS_Grb2 [c1] + pShc_pTrkA_endo [c1] <=> Grb2_SOS_pShc_pTrkA_endo [c1]
   rate = c1 * (J95_k1 * SOS_Grb2 * pShc_pTrkA_endo - J95_k2 * Grb2_SOS_pShc_pTrkA_endo)
   with J95_k1 = 10, J95_k2 = 0.2
   GO:0005070
88. binding_Grb2_SOS_to_pShc_pTrkA: SOS_Grb2 [c1] + pShc_pTrkA [c1] <=> Grb2_SOS_pShc_pTrkA [c1]
   rate = c1 * (J96_k1 * SOS_Grb2 * pShc_pTrkA - J96_k2 * Grb2_SOS_pShc_pTrkA)
   with J96_k1 = 10, J96_k2 = 0.2
   GO:0005070
89. Grb2_SOS_pShc_pTrkA_ubiquitination: Grb2_SOS_pShc_pTrkA [c1] => Grb2_SOS_pShc_pTrkA_endo [c1]
   rate = c1 * J97_k * Grb2_SOS_pShc_pTrkA
   with J97_k = 0.00063
   GO:0016567
90. Crk_C3G_pFRS2_pTrkA_ubiquitination: Crk_C3G_pFRS2_pTrkA [c1] => Crk_C3G_pFRS2_pTrkA_endo [c1]
   rate = c1 * J98_k * Crk_C3G_pFRS2_pTrkA
   with J98_k = 0.00063
   GO:0016567
91. pFRS2_pTrkA_ubiquitination: pFRS2_pTrkA [c1] => pFRS2_pTrkA_endo [c1]
   rate = c1 * J99_k * pFRS2_pTrkA
   with J99_k = 0.00063
   GO:0016567
92. FRS2_pTrkA_ubiquitination: FRS2_pTrkA [c1] => FRS2_pTrkA_endo [c1]
   rate = c1 * J100_k * FRS2_pTrkA
   with J100_k = 0.00063
   GO:0016567
93. pShc_pTrkA_ubiquitination: pShc_pTrkA [c1] => pShc_pTrkA_endo [c1]
   rate = c1 * J101_k * pShc_pTrkA
   with J101_k = 0.00063
   GO:0016567
94. Shc_pTrkA_ubiquitination: Shc_pTrkA [c1] => Shc_pTrkA_endo [c1]
   rate = c1 * J102_k * Shc_pTrkA
   with J102_k = 0.00063
   GO:0016567
95. binding_Crk_C3G_to_pFRS2_pTrkA: Crk_C3G [c1] + pFRS2_pTrkA [c1] <=> Crk_C3G_pFRS2_pTrkA [c1]
   rate = c1 * (J103_k1 * Crk_C3G * pFRS2_pTrkA - J103_k2 * Crk_C3G_pFRS2_pTrkA)
   with J103_k1 = 1, J103_k2 = 0.2
   GO:0042169
96. binding_Crk_C3G_to_pFRS2_pTrkA_endo: Crk_C3G [c1] + pFRS2_pTrkA_endo [c1] <=> Crk_C3G_pFRS2_pTrkA_endo [c1]
   rate = c1 * (J104_k1 * Crk_C3G * pFRS2_pTrkA_endo - J104_k2 * Crk_C3G_pFRS2_pTrkA_endo)
   with J104_k1 = 1, J104_k2 = 0.2
   GO:0042169
97. binding_Grb2_SOS_pShc_to_pTrkA: Grb2_SOS_pShc [c1] + pTrkA [compartment] <=> Grb2_SOS_pShc_pTrkA [c1]
   rate = c1 * (J105_k1 * Grb2_SOS_pShc * pTrkA - J105_k2 * Grb2_SOS_pShc_pTrkA)
   with J105_k1 = 10, J105_k2 = 0.2
   GO:0051425, GO:0042169
98. binding_Grb2_SOS_pShc_to_pTrkA_endo: Grb2_SOS_pShc [c1] + pTrkA_endo [c1] <=> Grb2_SOS_pShc_pTrkA_endo [c1]
   rate = c1 * (J106_k1 * Grb2_SOS_pShc * pTrkA_endo - J106_k2 * Grb2_SOS_pShc_pTrkA_endo)
   with J106_k1 = 10, J106_k2 = 0.2
   GO:0051425, GO:0042169
99. Crk_C3G_pFRS2_pTrkA_degradation: Crk_C3G_pFRS2_pTrkA [c1] => degradation [c1] + pFRS2 [c1] + Crk_C3G [c1]
   rate = c1 * J107_k * Crk_C3G_pFRS2_pTrkA
   with J107_k = 0.0022
   GO:0043241
100. Crk_C3G_pFRS2_pTrkA_endo_degradation: Crk_C3G_pFRS2_pTrkA_endo [c1] => degradation [c1] + Crk_C3G [c1] + pFRS2 [c1]
   rate = c1 * J108_k * Crk_C3G_pFRS2_pTrkA_endo
   with J108_k = 0.00042
   GO:0043241
101. Grb2_SOS_pShc_pTrkA_degradation: Grb2_SOS_pShc_pTrkA [c1] => degradation [c1] + Grb2_SOS_pShc [c1]
   rate = c1 * J109_k * Grb2_SOS_pShc_pTrkA
   with J109_k = 0.0022
   GO:0043241
102. Grb2_SOS_pShc_pTrkA_endo_degradation: Grb2_SOS_pShc_pTrkA_endo [c1] => degradation [c1] + Grb2_SOS_pShc [c1]
   rate = c1 * J110_k * Grb2_SOS_pShc_pTrkA_endo
   with J110_k = 0.00042
   GO:0043241
103. pFRS2_pTrkA_endo_degradation: pFRS2_pTrkA_endo [c1] => degradation [c1] + pFRS2 [c1]
   rate = J112_k * pFRS2_pTrkA_endo
   with J112_k = 0.00042
   GO:0043241
104. form_NGFreceptor: pro_TrkA [c1] <=> NGFR [compartment]
   rate = compartment * (J113_k1 * pro_TrkA - J113_k2 * NGFR)
   with J113_k1 = 0.0008333, J113_k2 = 0.00027778
   GO:0051396
105. binding_Shc_to_dpEGFR_c_Cbl: Shc [c1] + dpEGFR_c_Cbl [c1] <=> Shc_dpEGFR_c_Cbl [c1]
   rate = c1 * (J115_k1 * Shc * dpEGFR_c_Cbl - J115_k2 * Shc_dpEGFR_c_Cbl)
   with J115_k1 = 10, J115_k2 = 0.2
   GO:0042169, GO:0051425
106. binding_pShc_to_dpEGFR_c_Cbl: dpEGFR_c_Cbl [c1] + pShc [c1] <=> pShc_dpEGFR_c_Cbl [c1]
   rate = c1 * (J116_k1 * dpEGFR_c_Cbl * pShc - J116_k2 * pShc_dpEGFR_c_Cbl)
   with J116_k1 = 10, J116_k2 = 0.2
   GO:0042169, GO:0051425
107. binding_SOS_Grb2_to_pShc_dpEGFR_c_Cbl: pShc_dpEGFR_c_Cbl [c1] + SOS_Grb2 [c1] <=> Grb2_SOS_pShc_dpEGFR_c_Cbl [c1]
   rate = c1 * (J117_k1 * pShc_dpEGFR_c_Cbl * SOS_Grb2 - J117_k2 * Grb2_SOS_pShc_dpEGFR_c_Cbl)
   with J117_k1 = 10, J117_k2 = 0.2
   GO:0005070
108. binding_c_Cbl_to_Crk_C3G_pFRS2_dpEGFR: c_Cbl [c1] + Crk_C3G_pFRS2_dpEGFR [c1] <=> Crk_C3G_pFRS2_dpEGFR_c_Cbl [c1]
   rate = c1 * (J119_k1 * c_Cbl * Crk_C3G_pFRS2_dpEGFR - J119_k2 * Crk_C3G_pFRS2_dpEGFR_c_Cbl)
   with J119_k1 = 0.5, J119_k2 = 0.2
   GO:0031625
109. binding_FRS2_to_dpEGFR_c_Cbl: dpEGFR_c_Cbl [c1] + FRS2 [c1] <=> FRS2_dpEGFR_c_Cbl [c1]
   rate = c1 * (J118_k1 * dpEGFR_c_Cbl * FRS2 - J118_k2 * FRS2_dpEGFR_c_Cbl)
   with J118_k1 = 1, J118_k2 = 0.2
   GO:0051425
110. binding_pFRS2_to_dpEGFR_c_Cbl: dpEGFR_c_Cbl [c1] + pFRS2 [c1] <=> pFRS2_dpEGFR_c_Cbl [c1]
   rate = c1 * (J120_k1 * dpEGFR_c_Cbl * pFRS2 - J120_k2 * pFRS2_dpEGFR_c_Cbl)
   with J120_k1 = 1, J120_k2 = 0.2
   GO:0051425
111. Ras_GTP_dephosphorylation: Ras_GTP [c1] => Ras_GDP [c1]
   modifier: pDok_RasGAP [c1] (raises the rate)
   rate = c1 * J121_Vmax * Ras_GTP * pDok_RasGAP / (J121_Km1 + Ras_GTP)
   with J121_Vmax = 10, J121_Km1 = 1
   EC 3.1.3.16, GO:0006470
112. RAP1_GTP_dephosphorylation: Rap1_GTP [c1] => Rap1_GDP [c1]
   modifier: Rap1GAP [c1] (raises the rate)
   rate = c1 * J122_Vmax * Rap1_GTP * Rap1GAP / (J122_Km1 + Rap1_GTP)
   with J122_Vmax = 2, J122_Km1 = 1
   EC 3.1.3.16, GO:0006470
113. Dok_phosphorylation: Dok [c1] => pDok [c1]
   modifiers: pTrkA [compartment] (raises the rate), Shc_pTrkA [c1] (raises the rate), pShc_pTrkA [c1] (raises the rate), Grb2_SOS_pShc_pTrkA [c1] (raises the rate), FRS2_pTrkA [c1] (raises the rate), pFRS2_pTrkA [c1] (raises the rate), Crk_C3G_pFRS2_pTrkA [c1] (raises the rate)
   rate = c1 * J123_Vmax * Dok * (pTrkA + Shc_pTrkA + pShc_pTrkA + Grb2_SOS_pShc_pTrkA + FRS2_pTrkA + pFRS2_pTrkA + Crk_C3G_pFRS2_pTrkA) / (J123_Km1 + Dok)
   with J123_Vmax = 0.02, J123_Km1 = 0.1
   GO:0006468
114. Grb1_SOS_pShc_dissociation: Grb2_SOS_pShc [c1] => pShc [c1] + pSOS_Grb2 [c1]
   modifier: dppERK [c1] (raises the rate)
   rate = c1 * J124_Vmax * Grb2_SOS_pShc * dppERK / (J124_Km1 + Grb2_SOS_pShc)
   with J124_Vmax = 1, J124_Km1 = 25.641
   GO:0043241
115. binding_MEK_to_ERK: ERK [c1] + MEK [c1] <=> MEK_ERK [c1]
   rate = c1 * (J133_k1 * ERK * MEK - J133_k2 * MEK_ERK)
   with J133_k1 = 16.304, J133_k2 = 0.6
   GO:0000187
116. binding_ERK_to_pMEK: ERK [c1] + pMEK [c1] <=> pMEK_ERK [c1]
   rate = c1 * (J134_k1 * ERK * pMEK - J134_k2 * pMEK_ERK)
   with J134_k1 = 16.304, J134_k2 = 0.6
   GO:0000187
117. binding_ERK_to_ppMEK: ERK [c1] + ppMEK [c1] <=> ppMEK_ERK [c1]
   rate = c1 * (J135_k1 * ERK * ppMEK - J135_k2 * ppMEK_ERK)
   with J135_k1 = 16.304, J135_k2 = 0.6
   GO:0000187
118. ppMEK_ERK_dissociation: ppMEK_ERK [c1] => ppERK [c1] + ppMEK [c1]
   rate = c1 * J136_k * ppMEK_ERK
   with J136_k = 0.15
   GO:0043241
119. c_Raf_Ras_GTP_dissociation: c_Raf_Ras_GTP [c1] => c_Raf [c1] + Ras_GDP [c1]
   modifier: pDok_RasGAP [c1] (raises the rate)
   rate = c1 * J137_Vmax * c_Raf_Ras_GTP * pDok_RasGAP / (J137_Km1 + c_Raf_Ras_GTP)
   with J137_Vmax = 10, J137_Km1 = 1
   GO:0043241
120. B_Raf_Ras_GTP_dissociation: B_Raf_Ras_GTP [c1] => B_Raf [c1] + Ras_GDP [c1]
   modifier: pDok_RasGAP [c1] (raises the rate)
   rate = c1 * J138_Vmax * B_Raf_Ras_GTP * pDok_RasGAP / (J138_Km1 + B_Raf_Ras_GTP)
   with J138_Vmax = 10, J138_Km1 = 1
   GO:0043241
121. B_Raf_Rap1_GTP_dissociation: B_Raf_Rap1_GTP [c1] => B_Raf [c1] + Rap1_GDP [c1]
   modifier: Rap1GAP [c1] (raises the rate)
   rate = c1 * J139_Vmax * B_Raf_Rap1_GTP * Rap1GAP / (J139_Km1 + B_Raf_Rap1_GTP)
   with J139_Vmax = 2, J139_Km1 = 1
   GO:0043241
122. J140: c_Raf_Ras_GTP [c1] + MEK [c1] => c_Raf_Ras_GTP_MEK [c1]
   rate = c1 * (J140_k1 * c_Raf_Ras_GTP * MEK - J140_k2 * c_Raf_Ras_GTP_MEK)
   with J140_k1 = 15.625, J140_k2 = 2
   GO:0019899
123. J141: c_Raf_Ras_GTP [c1] + pMEK [c1] <=> c_Raf_Ras_GTP_pMEK [c1]
   rate = c1 * (J141_k1 * c_Raf_Ras_GTP * pMEK - J141_k2 * c_Raf_Ras_GTP_pMEK)
   with J141_k1 = 15.625, J141_k2 = 2
   GO:0019899
124. J142: c_Raf_Ras_GTP [c1] + MEK_ERK [c1] <=> c_Raf_Ras_GTP_MEK_ERK [c1]
   rate = c1 * (J142_k1 * c_Raf_Ras_GTP * MEK_ERK - J142_k2 * c_Raf_Ras_GTP_MEK_ERK)
   with J142_k1 = 15.625, J142_k2 = 2
   GO:0019899
125. J143: c_Raf_Ras_GTP [c1] + pMEK_ERK [c1] <=> c_Raf_Ras_GTP_pMEK_ERK [c1]
   rate = c1 * (J143_k1 * c_Raf_Ras_GTP * pMEK_ERK - J143_k2 * c_Raf_Ras_GTP_pMEK_ERK)
   with J143_k1 = 15.625, J143_k2 = 2
   GO:0019899
126. J144: B_Raf_Ras_GTP [c1] + MEK [c1] <=> B_Raf_Ras_GTP_MEK [c1]
   rate = c1 * (J144_k1 * B_Raf_Ras_GTP * MEK - J144_k2 * B_Raf_Ras_GTP_MEK)
   with J144_k1 = 6.25, J144_k2 = 0.8
   GO:0019899
127. J145: B_Raf_Ras_GTP [c1] + pMEK [c1] <=> B_Raf_Ras_GTP_pMEK [c1]
   rate = c1 * (J145_k1 * B_Raf_Ras_GTP * pMEK - J145_k2 * B_Raf_Ras_GTP_pMEK)
   with J145_k1 = 6.25, J145_k2 = 0.8
   GO:0019899
128. J146: B_Raf_Ras_GTP [c1] + MEK_ERK [c1] <=> B_Raf_Ras_GTP_MEK_ERK [c1]
   rate = c1 * (J146_k1 * B_Raf_Ras_GTP * MEK_ERK - J146_k2 * B_Raf_Ras_GTP_MEK_ERK)
   with J146_k1 = 6.25, J146_k2 = 0.8
   GO:0019899
129. J147: B_Raf_Ras_GTP [c1] + pMEK_ERK [c1] <=> B_Raf_Ras_GTP_pMEK_ERK [c1]
   rate = c1 * (J147_k1 * B_Raf_Ras_GTP * pMEK_ERK - J147_k2 * B_Raf_Ras_GTP_pMEK_ERK)
   with J147_k1 = 6.25, J147_k2 = 0.8
   GO:0019899
130. J148: B_Raf_Rap1_GTP [c1] + MEK [c1] <=> B_Raf_Rap1_GTP_MEK [c1]
   rate = c1 * (J148_k1 * B_Raf_Rap1_GTP * MEK - J148_k2 * B_Raf_Rap1_GTP_MEK)
   with J148_k1 = 9.375, J148_k2 = 1.2
   GO:0019899
131. J149: B_Raf_Rap1_GTP [c1] + pMEK [c1] <=> B_Raf_Rap1_GTP_pMEK [c1]
   rate = c1 * (J149_k1 * B_Raf_Rap1_GTP * pMEK - J149_k2 * B_Raf_Rap1_GTP_pMEK)
   with J149_k1 = 9.375, J149_k2 = 1.2
   GO:0019899
132. J150: B_Raf_Rap1_GTP [c1] + MEK_ERK [c1] <=> B_Raf_Rap1_GTP_MEK_ERK [c1]
   rate = c1 * (J150_k1 * B_Raf_Rap1_GTP * MEK_ERK - J150_k2 * B_Raf_Rap1_GTP_MEK_ERK)
   with J150_k1 = 9.375, J150_k2 = 1.2
   GO:0019899
133. J151: B_Raf_Rap1_GTP [c1] + pMEK_ERK [c1] <=> B_Raf_Rap1_GTP_pMEK_ERK [c1]
   rate = c1 * (J151_k1 * B_Raf_Rap1_GTP * pMEK_ERK - J151_k2 * B_Raf_Rap1_GTP_pMEK_ERK)
   with J151_k1 = 9.375, J151_k2 = 1.2
   GO:0019899
134. J152: c_Raf_Ras_GTP_MEK [c1] => c_Raf_Ras_GTP [c1] + pMEK [c1]
   rate = c1 * J152_k * c_Raf_Ras_GTP_MEK
   with J152_k = 0.5
   GO:0004709
135. J153: c_Raf_Ras_GTP_pMEK [c1] => c_Raf_Ras_GTP [c1] + ppMEK [c1]
   rate = c1 * J153_k * c_Raf_Ras_GTP_pMEK
   with J153_k = 0.5
   GO:0004709
136. J154: c_Raf_Ras_GTP_MEK_ERK [c1] => c_Raf_Ras_GTP [c1] + pMEK_ERK [c1]
   rate = c1 * J154_k * c_Raf_Ras_GTP_MEK_ERK
   with J154_k = 0.5
   GO:0004709
137. J155: c_Raf_Ras_GTP_pMEK_ERK [c1] => c_Raf_Ras_GTP [c1] + ppMEK_ERK [c1]
   rate = c1 * J155_k * c_Raf_Ras_GTP_pMEK_ERK
   with J155_k = 0.5
   GO:0004709
138. J156: B_Raf_Ras_GTP_MEK [c1] => B_Raf_Ras_GTP [c1] + pMEK [c1]
   rate = c1 * J156_k * B_Raf_Ras_GTP_MEK
   with J156_k = 0.2
   GO:0004709
139. J157: B_Raf_Ras_GTP_pMEK [c1] => B_Raf_Ras_GTP [c1] + ppMEK [c1]
   rate = c1 * J157_k * B_Raf_Ras_GTP_pMEK
   with J157_k = 0.2
   GO:0004709
140. J158: B_Raf_Ras_GTP_MEK_ERK [c1] => B_Raf_Ras_GTP [c1] + pMEK_ERK [c1]
   rate = c1 * J158_k * B_Raf_Ras_GTP_MEK_ERK
   with J158_k = 0.2
   GO:0004709
141. J159: B_Raf_Ras_GTP_pMEK_ERK [c1] => B_Raf_Ras_GTP [c1] + ppMEK_ERK [c1]
   rate = c1 * J159_k * B_Raf_Ras_GTP_pMEK_ERK
   with J159_k = 0.2
   GO:0004709
142. J160: B_Raf_Rap1_GTP_MEK [c1] => B_Raf_Rap1_GTP [c1] + pMEK [c1]
   rate = c1 * J160_k * B_Raf_Rap1_GTP_MEK
   with J160_k = 0.3
   GO:0004709
143. J161: B_Raf_Rap1_GTP_pMEK [c1] => B_Raf_Rap1_GTP [c1] + ppMEK [c1]
   rate = c1 * J161_k * B_Raf_Rap1_GTP_pMEK
   with J161_k = 0.3
   GO:0004709
144. J162: B_Raf_Rap1_GTP_MEK_ERK [c1] => B_Raf_Rap1_GTP [c1] + pMEK_ERK [c1]
   rate = c1 * J162_k * B_Raf_Rap1_GTP_MEK_ERK
   with J162_k = 0.3
   GO:0004709
145. J163: B_Raf_Rap1_GTP_pMEK_ERK [c1] => B_Raf_Rap1_GTP [c1] + ppMEK_ERK [c1]
   rate = c1 * J163_k * B_Raf_Rap1_GTP_pMEK_ERK
   with J163_k = 0.3
   GO:0004709
146. J164: Crk_C3G_pFRS2_dpEGFR_c_Cbl_ubiq [c1] => c_Cbl [c1] + pFRS2 [c1] + Crk_C3G [c1]
   rate = c1 * J164_k * Crk_C3G_pFRS2_dpEGFR_c_Cbl_ubiq
   with J164_k = 0.001
   GO:0043241
147. J165: MKP3 [c1] + dppERK [c1] => dppERK_MKP3 [c1]
   rate = c1 * (J165_k1 * MKP3 * dppERK - J165_k2 * dppERK_MKP3)
   with J165_k1 = 15, J165_k2 = 0.24
   GO:0000188
148. J166: MKP3 [c1] + ppERK [c1] <=> ppERK_MKP3 [c1]
   rate = c1 * (J166_k1 * MKP3 * ppERK - J166_k2 * ppERK_MKP3)
   with J166_k1 = 15, J166_k2 = 0.24
   GO:0000188
149. J167: ppERK_MKP3 [c1] => ERK [c1] + MKP3 [c1]
   rate = c1 * J167_k * ppERK_MKP3
   with J167_k = 0.06
   GO:0043241, GO:0000188
150. J168: dppERK_MKP3 [c1] => ppERK [c1] + ERK [c1] + MKP3 [c1]
   rate = c1 * J168_k * dppERK_MKP3
   with J168_k = 0.06
   GO:0000188, GO:0043241

This is Sasagawa2005_MAPK (BioModels BIOMD0000000049).

Organism: Rattus
Publication: PMID 15793571
Annotated as: GO:0007173, GO:0007265, GO:0048011, GO:0000165, GO:0070371

This a model from the article:
Prediction and validation of the distinct dynamics of transient and sustained ERK activation.
Sasagawa S, Ozaki Y, Fujita K, Kuroda S Nat. Cell Biol.[2005 Apr; Volume: 7 (Issue: 4 )]: 365-73 15793571,
Abstract:
To elucidate the hidden dynamics of extracellular-signal-regulated kinase (ERK) signalling networks, we developed a simulation model of ERK signalling networks by constraining in silico dynamics based on in vivo dynamics in PC12 cells. We predicted and validated that transient ERK activation depends on rapid increases of epidermal growth factor and nerve growth factor (NGF) but not on their final concentrations, whereas sustained ERK activation depends on the final concentration of NGF but not on the temporal rate of increase. These ERK dynamics depend on Ras and Rap1 dynamics, the inactivation processes of which are growth-factor-dependent and -independent, respectively. Therefore, the Ras and Rap1 systems capture the temporal rate and concentration of growth factors, and encode these distinct physical properties into transient and sustained ERK activation, respectively.
Dynamics of active Ras, active Rap1 and phosphorylated ERK were correctly reproduced with CellDesigner 3.0 (part 2 of 2)